(R)-pantothenate biosynthesis in Clostridium botulinum (strain 657 / Type Ba4)

Class: Cofactor biosynthesis

Sub-pathway: (R)-pantoate from 3-methyl-2-oxobutanoate
Step 1 of 2: 3-methyl-2-oxobutanoate hydroxymethyltransferase, gene panB (CLJ_B0494), UniProt C3L035, EC 2.1.2.11
  (6R)-5,10-methylene-5,6,7,8-tetrahydrofolate + 3-methyl-2-oxobutanoate + H2O = 2-dehydropantoate + (6S)-5,6,7,8-tetrahydrofolate [RHEA:11824]
  Cofactors: Mg(2+)
  Location: Cytoplasm
  Evidence for the pathway: by sequence model

Sub-pathway: beta-alanine from L-aspartate
Step 1 of 1: Aspartate 1-decarboxylase, gene panD (CLJ_B0492), UniProt C3L033, EC 4.1.1.11
  L-aspartate + H(+) = beta-alanine + CO2 [RHEA:19497]
  Cofactors: pyruvate
  Location: Cytoplasm
  Function: Catalyzes the pyruvoyl-dependent decarboxylation of aspartate to produce beta-alanine.
  Evidence for the pathway: by sequence model

Sub-pathway: (R)-pantothenate from (R)-pantoate and beta-alanine
Step 1 of 1: Pantothenate synthetase, gene panC (CLJ_B0493), UniProt C3L034, EC 6.3.2.1
  (R)-pantoate + beta-alanine + ATP = (R)-pantothenate + AMP + diphosphate + H(+) [RHEA:10912]
  Location: Cytoplasm
  Evidence for the pathway: by sequence model
